FRAT1: innate immunity interactions
Curated in InnateDB. Organism: Homo sapiens.

FRAT1 interacts with CEBPD (physical association; FRAT1 dna). chromatin immunoprecipitation array, keratinocyte, breast, PMID 21072181